A compound

## Properties
  Formula: C16H10ClF4NO2
  Exact mass: 359.0336
  Mol weight: 359.7027

The compound described above: BMS 204352
KEGG compound C13830
Also called: Flindokalner

## Comment
  Same as: D04192

## Cross-references
  CAS: 187523-35-9
  PubChem: 854075
  ChEBI: 34548
  NIKKAJI: J1.532.916E
